Gluconeogenesis in Cytophaga hutchinsonii (strain ATCC 33406 / DSM 1761 / CIP 103989 / NBRC 15051 / NCIMB 9469 / D465)

Class: Carbohydrate biosynthesis

Member: Fructose-1,6-bisphosphatase class 1, gene fbp (CHU_2896), UniProt Q11R22, EC 3.1.3.11
  beta-D-fructose 1,6-bisphosphate + H2O = beta-D-fructose 6-phosphate + phosphate [RHEA:11064]
  Cofactors: Mg(2+)
  Location: Cytoplasm
  Evidence for the pathway: by sequence model
Member: Triosephosphate isomerase, gene tpiA (CHU_3277), UniProt Q11PZ7, EC 5.3.1.1
  D-glyceraldehyde 3-phosphate = dihydroxyacetone phosphate [RHEA:18585]
  Location: Cytoplasm
  Function: Involved in the gluconeogenesis. Catalyzes stereospecifically the conversion of dihydroxyacetone phosphate (DHAP) to D-glyceraldehyde-3-phosphate (G3P).
  Evidence for the pathway: by sequence model
